JAK‐STAT pathway in Zika virus (ZIKV)–infected neurons
Research advancements in the neurological presentation of flaviviruses. Tingting Chen, et al. Rev Med Virol. 2019 Jan;29(1):e2021. PMC6590462, F10

JAK‐STAT pathway in Zika virus (ZIKV)–infected neurons. Sustained hyperactive JAK‐STAT signalling and low suppressor of cytokine signalling (SOCS) expression may contribute to ZIKV neuropathy

Automatic matches of the figure's words to Homo sapiens gene names (unchecked): CISH, STAT3, STAT5A, STAT5B, STAT1, STAT4, STAT2, STAT6
